Organism: Homo sapiens
Specific function: Component of the BRCA1-A complex, a complex that specifically recognizes 'Lys-63'-linked ubiquitinated histones H2A and H2AX at DNA lesions sites, leading to target the BRCA1-BARD1 heterodimer to sites of DNA damage at double-strand breaks (DSBs). The BRCA1-A complex also possesses deubiquitinase activity that specifically removes 'Lys-63'-linked ubiquitin on histones H2A and H2AX. In the BRCA1-A complex, it is required for the complex integrity and its localization at DSBs. Component of the BRISC complex, a multiprotein complex that specifically cleaves 'Lys-63'-linked ubiquitin in various substrates (PubMed:24075985, PubMed:26195665). In these 2 complexes, it is probably required to maintain the stability of BABAM2 and help the 'Lys-63'-linked deubiquitinase activity mediated by BRCC3/BRCC36 component. The BRISC complex is required for normal mitotic spindle assembly and microtubule attachment to kinetochores via its role in deubiquitinating NUMA1 (PubMed:26195665). Plays a role in interferon signaling via its role in the deubiquitination of the interferon receptor IFNAR1; deubiquitination increases IFNAR1 activity by enhancing its stability and cell surface expression (PubMed:24075985). Down-regulates the response to bacterial lipopolysaccharide (LPS) via its role in IFNAR1 deubiquitination (PubMed:24075985).

Pathways
Homologous recombination (map03440)

Associated metabolites
Lipopolysaccharide

Gene Ontology
Biological process: cell cycle; cell division; response to ionizing radiation; double-strand break repair; double-strand break repair via nonhomologous end joining; positive regulation of DNA repair; protein deubiquitination; chromatin organization; protein K63-linked deubiquitination; signal transduction involved in G2 DNA damage checkpoint
Cellular component: cytosol; cytoplasm; nucleus; nucleoplasm; nuclear body; BRISC complex; BRCA1-A complex

References
PMID 14702039, PMID 15489334, PMID 18669648, PMID 19690332, PMID 18691976, PMID 17081983, PMID 19413330, PMID 11230166, PMID 11042152, PMID 15057824, PMID 20068231, PMID 23186163, PMID 21269460, PMID 24275569, PMID 21406692, PMID 24075985, PMID 19261749, PMID 19261746, PMID 19261748, PMID 25283148, PMID 26195665, PMID 19214193, PMID 21282113

Protein: BRISC and BRCA1-A complex member 1 (gene BABAM1, UniProt Q9NWV8, HMDBP13781); also called Mediator of RAP80 interactions and targeting subunit of 40 kDa, New component of the BRCA1-A complex